Diagrammatic summary of therapeutic strategies and agents (light purple) targeting the TGFB signaling pathway
Exploring TGF-β Signaling in Cancer Progression: Prospects and Therapeutic Strategies. Khansa Ali Sheikh, et al. Onco Targets Ther. 2025;18(NA). PMC11846535, F4

Diagrammatic summary of therapeutic strategies and agents (light purple) targeting the TGF-β signaling pathway. Target gene transcription only indicates the effects regulated by the TGF-β pathway

Possible Homo sapiens genes, matched automatically to the figure's text: SMAD4, SMAD2, SMAD3
